Relations of Homo sapiens NEU4 in HumanCyc, through Pathway Commons
These relations were computed from reaction records, so a cited paper may support only one of the underlying steps.

NEU4 controls production of N-acetylneuraminate [PMID 1634229, 1756715, 3136930, 8370580, 8591035, 8985184 and 4 more]; oligosaccharide.